Type: protein
Organism: Homo sapiens

Curated causal relations that act on it:
NTNG1 (Netrin-G1) up-regulates the activity of [this protein] by binding.
  Evidence (PMID 19467332; Homo sapiens, neuron): The NGL (netrin-G ligand; LRRC4) family of synaptic cell adhesion molecules belongs to the superfamily of leucine-rich repeat (LRR) proteins. The three known members of the NGL family, NGL-1, NGL-2, and NGL-3, are mainly localized to the postsynaptic side of excitatory synapses, and interact with the presynaptic ligands, netrin-G1, netrin-G2, and LAR, respectively.

CDKL5 (Cyclin-dependent kinase-like 5) acts, with unknown effect, on [this protein] by phosphorylation at Ser631 (PLLIRMNsKDNVQET).
  Evidence (PMID 22922712; Homo sapiens): Cdkl5 binds and phosphorylates the cell adhesion molecule ngl-1. This phosphorylation event ensures a stable association between ngl-1 and psd95.

Regulated entity: LRRC4C
Identifier: Q9HCJ2
Protein name: Leucine-rich repeat-containing protein 4C